Organism: Homo sapiens
Source: UniProt family, family

Members (12):
- CYGB, HBA2, HBB, HBD, HBE1, HBG1, HBG2, HBM, HBQ1, HBZ, MB, NGB

Category: Globin